Curated chemical-gene interactions, Comparative Toxicogenomics Database
Organism: Mus musculus

The compound results in increased expression of mRNA:
- Epas1, Hif1a, Hmox1 (PMID 19679656)

The compound results in increased expression of protein:
- Hmox1, Sod2 (PMID 19679656)

Interactions in context:
- [the compound co-treated with 1-Methyl-4-phenyl-1,2,3,6-tetrahydropyridine] results in increased expression of EPAS1 mRNA (PMID 19679656)
- [the compound co-treated with 1-Methyl-4-phenyl-1,2,3,6-tetrahydropyridine] results in increased expression of HIF1A mRNA (PMID 19679656)
- [the compound co-treated with 1-Methyl-4-phenyl-1,2,3,6-tetrahydropyridine] results in increased expression of HMOX1 mRNA (PMID 19679656)
- [the compound co-treated with 1-Methyl-4-phenyl-1,2,3,6-tetrahydropyridine] results in increased expression of HMOX1 protein (PMID 19679656)
- the compound inhibits the reaction [1-Methyl-4-phenyl-1,2,3,6-tetrahydropyridine results in decreased expression of SLC40A1 protein] (PMID 19679656)
- [the compound co-treated with 1-Methyl-4-phenyl-1,2,3,6-tetrahydropyridine] results in increased expression of SOD2 protein (PMID 19679656)

Compound: 3,4-dihydroxybenzoate (MeSH C520290)
